C16-Ceramide-1-P transport enabled by CPTP (CERT1 transports Cer for C1P synthesis) (Human)
Organism: Homo sapiens
Type: Gene Ontology causal activity model
Gene products: CERK, CERT1, CPTP, VAPA

Activities:
1. ceramide kinase activity, enabled by CERK [direct assay: PMID 16269826]
   N-hexadecanoylsphingosine (located in cytoplasmic side of trans-Golgi network membrane) => N-hexadecanoylsphingosine 1-phosphate(2-) (located in cytoplasmic side of trans-Golgi network membrane) [PMID 16269826]
   occurs in: cytoplasmic side of trans-Golgi network membrane [PMID 21111813]
   part of: ceramide metabolic process [PMID 19501188]
2. ceramide 1-phosphate transfer activity, enabled by CPTP [direct assay: PMID 23863933]
   N-hexadecanoylsphingosine 1-phosphate(2-) (located in cytoplasmic side of trans-Golgi network membrane) => N-hexadecanoylsphingosine 1-phosphate(2-) (located in cytoplasmic side of plasma membrane) [PMID 23863933]
   occurs in: cytosol [PMID 23863933]
   part of: ceramide 1-phosphate transport [PMID 23863933]
3. protein-membrane adaptor activity, enabled by VAPA [direct assay: PMID 34688657]
   occurs in: endoplasmic reticulum-trans-Golgi network membrane contact site [PMID 34688657]
   part of: ceramide metabolic process [PMID 34688657]
   directly positively regulates (+) step 4 (CERT1 ceramide transfer activity) [direct assay: PMID 34688657]
4. ceramide transfer activity, enabled by CERT1 [direct assay: PMID 17392267]
   N-hexadecanoylsphingosine (located in cytoplasmic side of endoplasmic reticulum membrane) => N-hexadecanoylsphingosine (located in cytoplasmic side of trans-Golgi network membrane) [17392267]
   occurs in: endoplasmic reticulum-trans-Golgi network membrane contact site [PMID 17392267]
   part of: ceramide metabolic process [PMID 17392267]